EC 1.1.1.37: (S)-malate dehydrogenase (NAD+, oxaloacetate-forming) (BRENDA) (part 9 of 11)
Reaction: (S)-malate + NAD+ = oxaloacetate + NADH + H+

Rozova, O.N.; Khmelenina, V.N.; Bocharova, K.A.; Mustakhimov, I.I.; Trotsenko, Y.A. Role of NAD+-dependent malate dehydrogenase in the metabolism of Methylomicrobium alcaliphilum 20Z and Methylosinus trichosporium OB3b (2015), Microorganisms, 3, 47-59.
Organisms: Methylosinus trichosporium, Methylotuvimicrobium alcaliphilum, Methylotuvimicrobium alcaliphilum 20Z
Protein: mdh (G4T3S9) [Methylotuvimicrobium alcaliphilum, Methylotuvimicrobium alcaliphilum 20Z]
Natural substrates and products: (S)-malate + NAD+ <=> oxaloacetate + NADH + H+ [Methylosinus trichosporium, Methylotuvimicrobium alcaliphilum, Methylotuvimicrobium alcaliphilum 20Z]; oxaloacetate + NADH + H+ <=> (S)-malate + NAD+ [Methylosinus trichosporium, Methylotuvimicrobium alcaliphilum, Methylotuvimicrobium alcaliphilum 20Z]
Substrates and products: the enzyme displays nearly equal reductive (malate formation) and oxidative (oxaloacetate formation) activities and higher affinity to malate than to oxaloacetate [Methylotuvimicrobium alcaliphilum, Methylotuvimicrobium alcaliphilum 20Z]; the enzyme is 2fold more active in the reaction of oxaloacetate reduction compared to malate oxidation and exhibiting higher affinity to oxaloacetate than to malate [Methylosinus trichosporium]
Cofactors: NAD+ [Methylosinus trichosporium, Methylotuvimicrobium alcaliphilum]; NADH [Methylosinus trichosporium, Methylotuvimicrobium alcaliphilum]
Metals and ions: the thermostable enzyme is not affected by metal ions (CuCl2, MgCl2, MnCl2, CoCl2, BaCl2, ZnCl2 or CaCl2 and NaCl or KCl) or various organic metabolites (pyruvate, phosphoenolpyruvate, ATP, ADP, AMP, glucose-1-phospate, fructose-1-phosphate, fructose-1,6-bisphosphate, fructose-6-phosphate, ribose-1-phosphate, ribose-5-phosphate (all 5 mM), glycerate, lactate, 2-oxoglutarate, citrate, serine, diphosphate (all 1 mM) or phosphate (10 mM)) [Methylosinus trichosporium, Methylotuvimicrobium alcaliphilum]
Activators (+): the thermostable enzyme is not affected by metal ions (CuCl2, MgCl2, MnCl2, CoCl2, BaCl2, ZnCl2 or CaCl2 and NaCl or KCl) or various organic metabolites (pyruvate, phosphoenolpyruvate, ATP, ADP, AMP, glucose-1-phospate, fructose-1-phosphate, fructose-1,6-bisphosphate, fructose-6-phosphate, ribose-1-phosphate, ribose-5-phosphate (all 5 mM), glycerate, lactate, 2-oxoglutarate, citrate, serine, diphosphate (all 1 mM) or phosphate (10 mM)) [Methylotuvimicrobium alcaliphilum]; the thermostable enzyme is not affected by metal ions (CuCl2, MgCl2, MnCl2, CoCl2, BaCl2, ZnCl2 or CaCl2 and NaCl or KCl) or various organic metabolites (Pyruvate, phosphoenolpyruvate, ATP, ADP, AMP, glucose-1-phospate, fructose-1-phosphate, fructose-1,6-bisphosphate, fructose-6-phosphate, ribose-1-phosphate, ribose-5-phosphate (all 5 mM), glycerate, lactate, 2-oxoglutarate, citrate, serine, pyrophosphate (all 1 mM) or ?H2PO4 (10 mM)) [Methylosinus trichosporium]
Inhibitors (-): the thermostable enzyme is not affected by metal ions (CuCl2, MgCl2, MnCl2, CoCl2, BaCl2, ZnCl2 or CaCl2 and NaCl or KCl) or various organic metabolites (pyruvate, phosphoenolpyruvate, ATP, ADP, AMP, glucose-1-phospate, fructose-1-phosphate, fructose-1,6-bisphosphate, fructose-6-phosphate, ribose-1-phosphate, ribose-5-phosphate (all 5 mM), glycerate, lactate, 2-oxoglutarate, citrate, serine, diphosphate (all 1 mM) or phosphate (10 mM)) [Methylosinus trichosporium]; the thermostable enzyme is not affected by metal ions (CuCl2, MgCl2, MnCl2, CoCl2, BaCl2, ZnCl2 or CaCl2 and NaCl or KCl) or various organic metabolites (Pyruvate, phosphoenolpyruvate, ATP, ADP, AMP, glucose-1-phospate, fructose-1-phosphate, fructose-1,6-bisphosphate, fructose-6-phosphate, ribose-1-phosphate, ribose-5-phosphate (all 5 mM), glycerate, lactate, 2-oxoglutarate, citrate, serine, pyrophosphate (all 1 mM) or ?H2PO4 (10 mM)) [Methylotuvimicrobium alcaliphilum]
KM: Michaelis-Menten kinetics [Methylosinus trichosporium, Methylotuvimicrobium alcaliphilum]; 0.0252 mM for NADH (recombinant enzyme, pH 10.0, 30°C) [Methylotuvimicrobium alcaliphilum]; 0.0376 mM for NADH (recombinant enzyme, pH 9.5, 30°C) [Methylosinus trichosporium]; 0.059 mM for oxaloacetate (recombinant enzyme, pH 9.5, 30°C) [Methylosinus trichosporium]; 0.11 mM for (S)-malate (recombinant enzyme, pH 10.0, 30°C) [Methylotuvimicrobium alcaliphilum]; 0.33 mM for NAD+ (recombinant enzyme, pH 9.5, 30°C) [Methylosinus trichosporium]; 0.34 mM for oxaloacetate (recombinant enzyme, pH 10.0, 30°C) [Methylotuvimicrobium alcaliphilum]; 0.45 mM for NAD+ (recombinant enzyme, pH 10.0, 30°C) [Methylotuvimicrobium alcaliphilum]; 1.28 mM for (S)-malate (recombinant enzyme, pH 9.5, 30°C) [Methylosinus trichosporium]
kcat: 516 s-1 for oxaloacetate (recombinant enzyme, pH 9.5, 30°C) [Methylosinus trichosporium]; 621 s-1 for (S)-malate (recombinant enzyme, pH 9.5, 30°C) [Methylotuvimicrobium alcaliphilum]; 870 s-1 for oxaloacetate (recombinant enzyme, pH 9.5, 30°C) [Methylotuvimicrobium alcaliphilum]; 1141 s-1 for (S)-malate (recombinant enzyme, pH 9.5, 30°C) [Methylosinus trichosporium]
kcat/KM: 403 mM-1 s-1 for (S)-malate (recombinant enzyme, pH 9.5, 30°C) [Methylosinus trichosporium]; 2558 mM-1 s-1 for oxaloacetate (recombinant enzyme, pH 9.5, 30°C) [Methylotuvimicrobium alcaliphilum]; 5648 mM-1 s-1 for (S)-malate (recombinant enzyme, pH 9.5, 30°C) [Methylotuvimicrobium alcaliphilum]; 19340 mM-1 s-1 for oxaloacetate (recombinant enzyme, pH 9.5, 30°C) [Methylosinus trichosporium]
Specific activity: 15.05 µmol/min/mg (purified recombinant enzyme, oxaloacetate reduction, pH 10.0, 30°C) [Methylotuvimicrobium alcaliphilum]; 20.75 µmol/min/mg (purified recombinant enzyme, malate oxidation, pH 10.0, 30°C) [Methylotuvimicrobium alcaliphilum]; 78.2 µmol/min/mg (purified recombinant enzyme, malate oxidation, pH 9.5, 30°C) [Methylosinus trichosporium]; 187.8 µmol/min/mg (purified recombinant enzyme, oxaloacetate reduction, pH 9.5, 30°C) [Methylosinus trichosporium]
Function: metabolism (the enzyme plays crucial roles in many metabolic pathways, including the tricarboxylic acid (TCA) cycle, energy generation and the formation of metabolites for biosynthesis) [Methylosinus trichosporium, Methylotuvimicrobium alcaliphilum]
Subunits: homodimer (2 * 35000, recombinant enzyme, SDS-PAGE, 2 * 35800, about, sequence calculation) [Methylotuvimicrobium alcaliphilum]; homotetramer (4 * 35000, recombinant enzyme, SDS-PAGE, 4 * 33200, about, sequence calculation) [Methylosinus trichosporium]
Molecular weight: 33200 Da [Methylosinus trichosporium]; 35000 Da [Methylosinus trichosporium, Methylotuvimicrobium alcaliphilum]; 35800 Da [Methylotuvimicrobium alcaliphilum]; 70000 Da (recombinant enzyme, gel filtration) [Methylotuvimicrobium alcaliphilum]; 140000 Da (recombinant enzyme, gel filtration) [Methylosinus trichosporium]
pH optimum: 9.5 [Methylosinus trichosporium]; 10 [Methylotuvimicrobium alcaliphilum]
pH range: 7.5-10 (activity range, recombinant enzyme) [Methylosinus trichosporium, Methylotuvimicrobium alcaliphilum]
Temperature optimum: 60 °C [Methylosinus trichosporium]; 60-65 °C [Methylotuvimicrobium alcaliphilum]
Temperature range: 30-60 °C (the activity of the methanotroph's enzyme increases up to 60°? and then gradually decreases) [Methylosinus trichosporium, Methylotuvimicrobium alcaliphilum]
Thermal stability: 30-70 °C (the enzyme is active in a broader temperature range. It retains full activity after 18 h exposure at 30-60°C, exhibiting a 1 h half-life time at 70°C) [Methylosinus trichosporium]; 30-60 °C (the purified recombinant His6-tagged MDH from strain 20Z fully retains activity after 18 h exposure at 30-40°C, and has a 10% residual activity after 18 h exposure at 50°C. The enzyme loses 50% of its activity after 10 min heating at 60°C) [Methylotuvimicrobium alcaliphilum]
Cloning: gene mdh, recombinant expression of His6-tagged enzyme in Escherichia coli strain BL21(DE3) [Methylosinus trichosporium, Methylotuvimicrobium alcaliphilum]
Purification: recombinant His6-tagged enzyme from Escherichia coli strain BL21(DE3) by nickel affinity chromatography [Methylosinus trichosporium, Methylotuvimicrobium alcaliphilum]
Names used: A8B73_11505 [Methylosinus trichosporium]; L-malate: NAD oxidoreductase [Methylosinus trichosporium, Methylotuvimicrobium alcaliphilum]; MDH [Methylosinus trichosporium, Methylotuvimicrobium alcaliphilum]; NAD+-dependent malate dehydrogenase [Methylosinus trichosporium, Methylotuvimicrobium alcaliphilum]

Beeler, S.; Liu, H.C.; Stadler, M.; Schreier, T.; Eicke, S.; Lue, W.L.; Truernit, E.; Zeeman, S.C.; Chen, J.; Koetting, O. Plastidial NAD-dependent malate dehydrogenase is critical for embryo development and heterotrophic metabolism in Arabidopsis (2014), Plant Physiol., 164, 1175-1190.
Organisms: Arabidopsis thaliana
Protein: At3g47520 (Q9SN86)
Natural substrates and products: (S)-malate + NAD+ <=> oxaloacetate + NADH + H+; oxaloacetate + NADH + H+ <=> (S)-malate + NAD+
Substrates and products: (S)-malate + NAD+ <=> oxaloacetate + NADH + H+ (reversible interconversion of malate and oxaloacetate); oxaloacetate + NADH + H+ <=> (S)-malate + NAD+ (reversible interconversion of malate and oxaloacetate)
Cofactors: NAD+; NADH
Function: malfunction (a pdnad-mdh null mutation is embryo lethal. Plants with reduced pdNAD-MDH levels by means of artificial microRNA (miR-mdh-1) are viable, but dark metabolism is altered as reflected by increased nighttime malate, starch, and glutathione levels and a reduced respiration rate. pdNAD-MDH Silencing Results in small and pale green plants, phenotype, overvew. In addition, miR-mdh-1 plants exhibit strong pleiotropic effects, including dwarfism, reductions in chlorophyll levels, photosynthetic rate, and daytime carbohydrate levels, and disordered chloroplast ultrastructure, particularly in developing leaves, compared with the wild type. pdNAD-MDH deficiency in miR-mdh-1 can be functionally complemented by expression of a microRNA-insensitive pdNAD-MDH but not NADP-MDH, confirming distinct roles for NAD- and NADP-linked redox homeostasis); physiological function (in illuminated chloroplasts, one mechanism involved in reduction-oxidation (redox) homeostasis is the malate-oxaloacetate shuttle. Excess electrons from photosynthetic electron transport in the form of nicotinamide adenine dinucleotide phosphate, reduced are used by NADP-dependent malate dehydrogenase (MDH), EC 1.1.1.82, to reduce oxaloacetate to malate, thus regenerating the electron acceptor NADP. NADP-MDH is a strictly redox-regulated, light-activated enzyme that is inactive in the dark. In the dark or in nonphotosynthetic tissues, the malate-oxaloacetate shuttle was proposed to be mediated by the constitutively active plastidial NAD-specific MDH isoform (pdNAD-MDH), but evidence is scarce. Critical role of pdNAD-MDH in Arabidopsis thaliana plants. Distinct roles for NAD- and NADP-linked redox homeostasis. pdNAD-MDH influences chloroplast ultrastructure and photosynthetic metabolism)
Localisation: chloroplast
Source tissue: isozyme pdNAD-MDH is expressed in green and nongreen tissues throughout development and the diurnal cycle
Cloning: quantitative reverse transcription PCR enzyme expression analyssis
Names used: pdNAD-MDH; plastidial NAD-dependent malate dehydrogenase

Wang, X.M.; Soetaert, K.; Peirs, P.; Kalai, M.; Fontaine, V.; Dehaye, J.P.; Lefevre, P. Biochemical analysis of the NAD+-dependent malate dehydrogenase, a substrate of several serine/threonine protein kinases of Mycobacterium tuberculosis (2015), PLoS ONE, 10, e0123327.
Organisms: Mycobacterium tuberculosis, Mycobacterium tuberculosis H37Rv
Protein: mdh (P9WK13) [Mycobacterium tuberculosis, Mycobacterium tuberculosis H37Rv]
Natural substrates and products: (S)-malate + NAD+ <=> oxaloacetate + NADH + H+ [Mycobacterium tuberculosis, Mycobacterium tuberculosis H37Rv]; the PknD phosphorylated MDH can bind to Rv1827 and Rv0020c, i.e. glycogen accumulation regulator GarA and protein Fha, two proteins containing a FHA domain. The FHA domain recognizes phosphothreonine on proteins [Mycobacterium tuberculosis, Mycobacterium tuberculosis H37Rv]; oxaloacetate + NADH + H+ <=> (S)-malate + NAD+ [Mycobacterium tuberculosis, Mycobacterium tuberculosis H37Rv]
Substrates and products: the in vitro conditions to assay the activity of recombinant MDH favors the reduction of oxaloacetate coupled to the oxidation of NADH [Mycobacterium tuberculosis, Mycobacterium tuberculosis H37Rv]
Cofactors: NAD+ [Mycobacterium tuberculosis]; NADH [Mycobacterium tuberculosis]
Inhibitors (-): MDH phosphorylation by PknD inhibits the MDH activity by 40%, phosphorylation by other kinases also inhibits the enzyme activity: 42-53% inhibition for PknF, 23-32% inhibition for PknH, and 27-38% inhibition for PknA [Mycobacterium tuberculosis]
KM: 0.08 mM for NADH (recombinant enzyme, pH and temperature not specified in the publication) [Mycobacterium tuberculosis]; 0.13 mM for NAD+ (recombinant enzyme, pH and temperature not specified in the publication) [Mycobacterium tuberculosis]; 0.14 mM for oxaloacetate (recombinant enzyme, pH and temperature not specified in the publication) [Mycobacterium tuberculosis]; 1.04 mM for (S)-malate (recombinant enzyme, pH and temperature not specified in the publication) [Mycobacterium tuberculosis]
kcat: 302 s-1 for (S)-malate (recombinant enzyme, pH and temperature not specified in the publication) [Mycobacterium tuberculosis]; 320 s-1 for NAD+ (recombinant enzyme, pH and temperature not specified in the publication) [Mycobacterium tuberculosis]; 2437 s-1 for oxaloacetate (recombinant enzyme, pH and temperature not specified in the publication) [Mycobacterium tuberculosis]; 3330 s-1 for NADH (recombinant enzyme, pH and temperature not specified in the publication) [Mycobacterium tuberculosis]
kcat/KM: 0.29 mM-1 s-1 for (S)-malate (recombinant enzyme, pH and temperature not specified in the publication) [Mycobacterium tuberculosis]; 2.46 mM-1 s-1 for NAD+ (recombinant enzyme, pH and temperature not specified in the publication) [Mycobacterium tuberculosis]; 17.4 mM-1 s-1 for oxaloacetate (recombinant enzyme, pH and temperature not specified in the publication) [Mycobacterium tuberculosis]; 41.6 mM-1 s-1 for NADH (recombinant enzyme, pH and temperature not specified in the publication) [Mycobacterium tuberculosis]
Function: physiological function (MDH is an energy-supplying enzyme, that catalyzes the interconversion of malate and oxaloacetate and plays crucial roles in several metabolic pathways including the citric acid cycle. The phosphorylation of enzyme MDH by serine/threonine protein kinases negatively regulates its activity) [Mycobacterium tuberculosis]
Post-translational modification: phosphoprotein (PknD, one of the eleven eukaryotic-like serine/threonine protein kinases (STPKs) of Mycobacterium tuberculosis, phosphorylates the NAD+-dependent malate dehydrogenase, MDH. PknD phosphorylated the dimeric MDH in vitro. The phosphorylation site is identified on threonine residues and the phosphorylation inhibits the MDH activity, while the presence of the autophosphorylated PknD has no effect by itself on the oxidation of NADH. In vitro, the recombinant MDH can also be phosphorylated by at least five other STPKs, PknA, PknE, PknH, PknJ, and PknG. MDH is hyperphosphorylated in the bacteria at the beginning of the stationary and under oxygen-limited conditions by STPKs other than PknD. On the contrary, when PknD-deficient mutant mycobacteria are grown in a phosphate-depleted medium, MDH is not detectably phosphorylated. Although the MDH is a substrate of several mycobacterial STPKs, the activity of these kinases can depend on the environment, PknD is a key element in the MDH phosphorylation assay under phosphate-poor conditions) [Mycobacterium tuberculosis]
Subunits: homodimer (the active form of the Mtb MDH is a dimer. The His6-tag at the N-terminus of recombinant MDH does not inhibit the formation of a dimer by MDH) [Mycobacterium tuberculosis]
Cloning: gene mdh, overexpression of soluble His6-tagged enzyme in Escherichia coli [Mycobacterium tuberculosis]
Purification: recombinant soluble His6-tagged enzyme from Escherichia coli by nickel affinity chromatography [Mycobacterium tuberculosis]
Names used: MDH [Mycobacterium tuberculosis]; NAD+-dependent malate dehydrogenase [Mycobacterium tuberculosis]

Hung, C.H.; Hwang, T.S.; Chang, Y.Y.; Luo, H.R.; Wu, S.P.; Hsu, C.H. Crystal structures and molecular dynamics simulations of thermophilic malate dehydrogenase reveal critical loop motion for co-substrate binding (2013), PLoS ONE, 8, e83091.
Organisms: Thermus thermophilus
Protein: mdh (P10584)
Natural substrates and products: (S)-malate + NAD+ <=> oxaloacetate + NADH + H+; oxaloacetate + NADH + H+ <=> (S)-malate + NAD+
Substrates and products: crystal structures and molecular dynamics simulations of thermophilic malate dehydrogenase reveal critical loop motion for co-substrate binding
Cofactors: NAD+ (a slight movement of the enzymes binding loop and few structural elements around the co-substrate binding packet occurs in the presence of NAD+. The overall structures do not change much and retain all related positions)
Specific activity: 2600 µmol/min/mg (pH 10.0, 37°C)
Function: molecular dynamics simulation at higher temperatures were used to reconstruct structures from the crystal structure of TtMDH. At the simulated structure of 80°C, a large change occurs around the active site such that with increasing temperature, a mobile loop is closed to co-substrate binding region. The thermal-induced conformational change of the co-substrate binding loop of TtMDH may contribute to the essential movement of the enzyme for admitting NAD and may benefit the enzyme's activity
Subunits: homodimer (2 * 36874.5, recombinant enzyme, sequence calculation); structure analysis, overview. Similar to other MDHs, a protomer of TtMDH has the N-terminal NAD binding domain and C-terminal catalytic domain and consists of 12 helices and 11 beta-strands. The N-terminal NAD binding domain (residue 1-156) is an open twisted structure with the classical Rossmann fold composed of a parallel six-stranded beta-sheet (beta1-beta6) and four alpha-helices (alpha1-alpha4). The C-terminal catalytic domain comprises an antiparallel twisted five-stranded sheet (beta7-beta11) surrounded by eight alpha-helices
Molecular weight: 61000 Da (recombinant enzyme, gel filtration)
pH optimum: 10
pH range: 8.5-11 (over 50% of maximal activity within this range)
Temperature optimum: 90 °C
Temperature range: 65-100 °C (high activity within this range)
Thermal stability: 30-100 °C (high thermal stability of TtMDH, that does not reach a completely denatured state even at near 100°C)
Crystal structure: purified recombinant enzyme in apoform and in complex with NAD+, sitting drop vapor diffusion method, mixing 500 nl of 10 mg/ml protein with an equal volume of mother liquor and equilibration against 0.1 ml of the crystallization solution containing 100 mM Tris-HCl, pH 8.2, 22.5% w/v PEG4000, and 200 mM magnesium chloride, at 10°C, 5 days. NAD-bound form crystals are obtained by soaking the apo-form crystal with a 001 ml crystallization reservoir containing 2 mM NAD+ molecule for about 30 min immediately prior X-ray diffraction, X-ray diffraction structure determination and analysis at 1.80-2.36 A resolution, molecular replacement and modelling, overview
Cloning: gene mdh, recombinant expression of C-terminally His-tagged enzyme in Escherichia coli strain BL21(DE3)
Purification: recombinant C-terminally His-tagged enzyme from Escherichia coli strain BL21(DE3) by nickel affinity chromatography and gel filtration
Names used: MDH

Kim, K.H.; Jia, X.; Jia, B.; Jeon, C.O. Identification and characterization of the L-malate dehydrogenases and L-lactate biosynthetic pathway in Leuconostoc mesenteroides ATCC 8293 (2018), J. Agric. Food Chem., 66, 8086-8093 .
Organisms: Leuconostoc mesenteroides subsp. mesenteroides, Leuconostoc mesenteroides subsp. mesenteroides 37Y, Leuconostoc mesenteroides subsp. mesenteroides ATCC 8293, Leuconostoc mesenteroides subsp. mesenteroides BCRC 11652, Leuconostoc mesenteroides subsp. mesenteroides CCM 1803, Leuconostoc mesenteroides subsp. mesenteroides DSM 20343, Leuconostoc mesenteroides subsp. mesenteroides JCM 6124, Leuconostoc mesenteroides subsp. mesenteroides NBRC 100496, Leuconostoc mesenteroides subsp. mesenteroides NCDO 523, Leuconostoc mesenteroides subsp. mesenteroides NCIMB 8023, Leuconostoc mesenteroides subsp. mesenteroides NCTC 12954, Leuconostoc mesenteroides subsp. mesenteroides NRRL B-1118
Protein: LEUM_0076 (Q03ZZ4) [Leuconostoc mesenteroides subsp. mesenteroides, Leuconostoc mesenteroides subsp. mesenteroides 37Y, Leuconostoc mesenteroides subsp. mesenteroides ATCC 8293, Leuconostoc mesenteroides subsp. mesenteroides BCRC 11652, Leuconostoc mesenteroides subsp. mesenteroides CCM 1803, Leuconostoc mesenteroides subsp. mesenteroides DSM 20343, Leuconostoc mesenteroides subsp. mesenteroides JCM 6124, Leuconostoc mesenteroides subsp. mesenteroides NBRC 100496, Leuconostoc mesenteroides subsp. mesenteroides NCDO 523, Leuconostoc mesenteroides subsp. mesenteroides NCIMB 8023, Leuconostoc mesenteroides subsp. mesenteroides NCTC 12954, Leuconostoc mesenteroides subsp. mesenteroides NRRL B-1118]
Natural substrates and products: oxaloacetate + NADH + H+ <=> L-malate + NAD+ [Leuconostoc mesenteroides subsp. mesenteroides, Leuconostoc mesenteroides subsp. mesenteroides ATCC 8293, Leuconostoc mesenteroides subsp. mesenteroides BCRC 11652, Leuconostoc mesenteroides subsp. mesenteroides NCDO 523, Leuconostoc mesenteroides subsp. mesenteroides NRRL B-1118, Leuconostoc mesenteroides subsp. mesenteroides NCTC 12954, Leuconostoc mesenteroides subsp. mesenteroides JCM 6124, Leuconostoc mesenteroides subsp. mesenteroides NBRC 100496, Leuconostoc mesenteroides subsp. mesenteroides DSM 20343, Leuconostoc mesenteroides subsp. mesenteroides 37Y, Leuconostoc mesenteroides subsp. mesenteroides NCIMB 8023, Leuconostoc mesenteroides subsp. mesenteroides CCM 1803]
Substrates and products: 2-oxobutyrate + NADH + H+ <=> 2-hydroxybutyrate + NAD+ [Leuconostoc mesenteroides subsp. mesenteroides, Leuconostoc mesenteroides subsp. mesenteroides ATCC 8293, Leuconostoc mesenteroides subsp. mesenteroides BCRC 11652, Leuconostoc mesenteroides subsp. mesenteroides NCDO 523, Leuconostoc mesenteroides subsp. mesenteroides NRRL B-1118, Leuconostoc mesenteroides subsp. mesenteroides NCTC 12954, Leuconostoc mesenteroides subsp. mesenteroides JCM 6124, Leuconostoc mesenteroides subsp. mesenteroides NBRC 100496, Leuconostoc mesenteroides subsp. mesenteroides DSM 20343, Leuconostoc mesenteroides subsp. mesenteroides 37Y, Leuconostoc mesenteroides subsp. mesenteroides NCIMB 8023, Leuconostoc mesenteroides subsp. mesenteroides CCM 1803]; L-malate + NAD+ <=> oxaloacetate + NADH + H+ [Leuconostoc mesenteroides subsp. mesenteroides, Leuconostoc mesenteroides subsp. mesenteroides ATCC 8293, Leuconostoc mesenteroides subsp. mesenteroides BCRC 11652, Leuconostoc mesenteroides subsp. mesenteroides NCDO 523, Leuconostoc mesenteroides subsp. mesenteroides NRRL B-1118, Leuconostoc mesenteroides subsp. mesenteroides NCTC 12954, Leuconostoc mesenteroides subsp. mesenteroides JCM 6124, Leuconostoc mesenteroides subsp. mesenteroides NBRC 100496, Leuconostoc mesenteroides subsp. mesenteroides DSM 20343, Leuconostoc mesenteroides subsp. mesenteroides 37Y, Leuconostoc mesenteroides subsp. mesenteroides NCIMB 8023, Leuconostoc mesenteroides subsp. mesenteroides CCM 1803]; the recombinant proteins derived from the Escherichia coli cells harboring plasmids pET28a/ldh0076, pET28a/ldh1837, and pET28a/ldh2043 do not show any enzymatic activity toward pyruvate, D-lactate, or L-lactate, indicating that they are not LDHs that catalyze the interconversion of pyruvate and lactate. All three proteins exhibit NADH-oxidation activity toward oxaloacetate and 2-oxobutyrate, producing malate and 2-hydroxybutyrate, respectively. The protein encoded by LEUM_0076 shows clear NAD+-reduction activity toward L-malate, producing oxaloacetate, whereas the other two proteins encoded by LEUM_1837 and LEUM_2043 display NAD+-reduction activity toward D-malate, producing oxaloacetate [Leuconostoc mesenteroides subsp. mesenteroides, Leuconostoc mesenteroides subsp. mesenteroides ATCC 8293, Leuconostoc mesenteroides subsp. mesenteroides BCRC 11652, Leuconostoc mesenteroides subsp. mesenteroides NCDO 523, Leuconostoc mesenteroides subsp. mesenteroides NRRL B-1118, Leuconostoc mesenteroides subsp. mesenteroides NCTC 12954, Leuconostoc mesenteroides subsp. mesenteroides JCM 6124, Leuconostoc mesenteroides subsp. mesenteroides NBRC 100496, Leuconostoc mesenteroides subsp. mesenteroides DSM 20343, Leuconostoc mesenteroides subsp. mesenteroides 37Y, Leuconostoc mesenteroides subsp. mesenteroides NCIMB 8023, Leuconostoc mesenteroides subsp. mesenteroides CCM 1803]
Cofactors: NAD+ [Leuconostoc mesenteroides subsp. mesenteroides]; NADH [Leuconostoc mesenteroides subsp. mesenteroides]
KM: recombinant L-MDH displays a typical Michaelis-Menten kinetic profile for both substrates [Leuconostoc mesenteroides subsp. mesenteroides]; 29.5 mM for oxaloacetate (pH 6.0, 25°C) [Leuconostoc mesenteroides subsp. mesenteroides]; 98.4 mM for L-malate (pH 7.0, 25°C) [Leuconostoc mesenteroides subsp. mesenteroides]
Function: metabolism (in Leuconostoc mesenteroides strain ATCC 8293, which lacks an L-ldh gene, L-lactate is produced through sequential enzymatic conversions from phosphoenolpyruvate to oxaloacetate, then L-malate, and finally L-lactate by phosphoenolpyruvate carboxylase (PEPC, gene ppcA, UniProt ID Q03VI7, LEUM_1694), L-MDH, and malolactic enzyme (MLE, UniProt ID Q03XG6, LEUM_1005), respectively) [Leuconostoc mesenteroides subsp. mesenteroides]; sequence-similarity networks analysis [Leuconostoc mesenteroides subsp. mesenteroides]
pH optimum: 6 (oxaloacetate oxidation) [Leuconostoc mesenteroides subsp. mesenteroides]; 7 (L-malate reduction) [Leuconostoc mesenteroides subsp. mesenteroides]
Temperature optimum: 30 °C (recombinant enzyme) [Leuconostoc mesenteroides subsp. mesenteroides]
Temperature range: 45 °C (20% of maximal activity at 0°C, maximal activity at 30°C. Above the optimum temperature, the L-MDH activity tends to decrease sharply as the temperature increases, inactivation above 45°C) [Leuconostoc mesenteroides subsp. mesenteroides]
Cloning: recombinant expression of His-tagged enzyme in Escherichia coli strain BL21(DE3), coexpression with genes ldh1837 and ldh2043 [Leuconostoc mesenteroides subsp. mesenteroides]
Purification: recombinant His-tagged enzyme from Escherichia coli strain BL21(DE3) by nickel affinity chromatography and gel filtration [Leuconostoc mesenteroides subsp. mesenteroides]
Names used: L-malate dehydrogenases [Leuconostoc mesenteroides subsp. mesenteroides]; L-MDH [Leuconostoc mesenteroides subsp. mesenteroides]; ldh0076 [Leuconostoc mesenteroides subsp. mesenteroides]; LEUM_0076 [Leuconostoc mesenteroides subsp. mesenteroides]

Gonzalez, J.M.; Marti-Arbona, R.; Chen, J.C.H.; Broom-Peltz, B.; Unkefer, C.J. Conformational changes on substrate binding revealed by structures of Methylobacterium extorquens malate dehydrogenase (2018), Acta Crystallogr. Sect. F, 74, 610-616 .
Organisms: Methylorubrum extorquens
Protein: mdh (Q84FY8)
Natural substrates and products: oxaloacetate + NADH + H+ <=> (2S)-malate + NAD+
Cofactors: NADH
KM: 0.0368 mM for oxaloacetate (at pH 8.1 and 30°C)
kcat: 460 s-1 for oxaloacetate (at pH 8.1 and 30°C)
kcat/KM: 13000 mM-1 s-1 for oxaloacetate (at pH 8.1 and 30°C)
Subunits: homotetramer (4 * 34700, His8-tagged enzyme, calculated from amino acid sequence)
Molecular weight: 137400 Da (gel filtration)
Crystal structure: apo enzyme, a binary complex of enzyme and NAD+, and a ternary complex of enzyme and oxaloacetate with ADP-ribose, sitting drop vapor diffusion method, using 0.1 M HEPES pH 7.5, 25-28% (w/v) PEG400, 180-220 mM CaCl2
Cloning: expressed in Escherichia coli (DE3) ArcticExpress cells
Purification: HisTrap column chromatography and Superdex 200 gel filtration
Names used: MDH

Moriyama, S.; Nishio, K.; Mizushima, T. Structure of glyoxysomal malate dehydrogenase (MDH3) from Saccharomyces cerevisiae (2018), Acta Crystallogr. Sect. F, 74, 617-624 .
Organisms: Saccharomyces cerevisiae
Natural substrates and products: oxaloacetate + NADH + H+ <=> (S)-malate + NAD+
Cofactors: NADH
Function: metabolism (isoform MDH3 is an essential component of the gluconeogenesis pathway that generates glucose from noncarbohydrate carbon substrates and is involved in the reoxidation of NADH produced by fatty-acid beta-oxidation in glyoxysomes)
Localisation: glyoxysome
Subunits: homodimer (2 * 37200, SDS-PAGE)
Crystal structure: apoenzyme, sitting drop vapor diffusion method, using 0.1 M CHES pH 9.5, 30% (w/v) PEG 400. Enzyme in complex with NAD+, sitting drop vapor diffusion method, using 25% (w/v) PEG 3350, 0.1 M bis-Tris pH 5.5, 0.2 M MgCl2. Enzyme in complex with NAD+ and oxaloacetate, sitting drop vapor diffusion method, using 20% (w/v) PEG 10000, 0.1 M HEPES pH 7.5
Cloning: expressed in Escherichia coli BL21(DE3) cells
Purification: Ni2+ Sepharose column chromatography, and Superdex 75 gel filtration
Names used: Mdh3 (isoform)

Eprintsev, A.; Gataullina, M. Isolation, purification, and properties of peroxisomal malate dehydrogenase from maize mesophyll (2018), Appl. Biochem. Microbiol., 54, 320-323 .
Organisms: Zea mays
Protein: cultivar Voronezhskaya 76
Natural substrates and products: oxaloacetate + NADH + H+ <=> (S)-malate + NAD+
KM: 0.26 mM for oxaloacetate (at pH 8.0 and 25°C); 0.33 mM for NADH (at pH 8.0 and 25°C); 11.6 mM for (S)-malate (at pH 8.0 and 25°C); 129 mM for NAD+ (at pH 8.0 and 25°C)
Specific activity: 3700 µmol/min/mg (enzyme from homogenate, at pH 8.0 and 25°C); 533000 µmol/min/mg (after 144fold purification, at pH 8.0 and 25°C)
Localisation: peroxisome
Source tissue: leaf; mesophyll
Subunits: homodimer (2 * 35500, calculated from amino acid sequence)
Molecular weight: 73400 Da (gel filtration)
pH optimum: 9 (pH optimum for reverse reaction); 9.5 (pH optimum for forward reaction)
Purification: DEAE-Sephacelcolumn chromatography and Sephadex G-25 gel filtration
Names used: MDH; peroxisomal malate dehydrogenase

Lee, D.; Hong, J.; Kim, K.J. Crystal structure and biochemical characterization of malate dehydrogenase from Metallosphaera sedula (2019), Biochem. Biophys. Res. Commun., 509, 833-838 .
Organisms: Metallosphaera sedula
Protein: HA72_0455;MsedA_0468;MsedB_0468;MsedC_0467;MsedD_0468;MsedE_0468 (A0A088E2H7)
Natural substrates and products: (S)-malate + NAD+ <=> oxaloacetate + NADH + H+; (S)-malate + NADP+ <=> oxaloacetate + NADPH + H+; oxaloacetate + NADH + H+ <=> (S)-malate + NAD+; oxaloacetate + NADPH + H+ <=> (S)-malate + NADP+
Cofactors: NAD+ (the enzyme has a slightly higher affinity for NADH than for NADPH but can use both as cofactor); NADP+ (the enzyme has a slightly higher affinity for NADH than for NADPH but can use both as cofactor)
KM: 0.123 mM for NADH (at pH 7.0, temperature not specified in the publication); 0.165 mM for NADPH (at pH 7.0, temperature not specified in the publication)
kcat: 0.01 s-1 for NADPH (at pH 7.0, temperature not specified in the publication); 0.02 s-1 for NADH (at pH 7.0, temperature not specified in the publication)
Variants: E145A (the mutant shows severely reduced activity compared to the wild type enzyme); H172A (the mutant shows severely reduced activity compared to the wild type enzyme); N120A (the mutant shows severely reduced activity compared to the wild type enzyme); R148A (the mutant shows severely reduced activity compared to the wild type enzyme); R82A (the mutant shows severely reduced activity compared to the wild type enzyme); R88A (the mutant shows severely reduced activity compared to the wild type enzyme); T218A (the mutant shows severely reduced activity compared to the wild type enzyme)
Subunits: homotetramer
Molecular weight: 133000 Da (gel filtration)
Crystal structure: enzyme in complex with NAD+, hanging drop vapor diffusion method, using 35% (v/v) 2-ethoxyethanol and 0.1M sodium cacodylate/hydrochloric acid pH 6.0 at 20°C.Enzyme as ternary complex with malate and NAD+, hanging drop vapor diffusion method, using 40% (w/v) polyethylene glycol 300, 0.1M CHES/sodium hydroxide pH 9.5, and 0.2 M sodium chloride
Cloning: expressed in Escherichia coli BL21 (DE3)-T1R cells
Purification: Ni-NTA agarose column chromatography and Sephacryl S-300 gel filtration
Names used: MDH